Reaction: fungisterol (MNXM105254) + 2 a reduced b-type cytochrome (MNXM726611) + O2 (MNXM735438) = ergosta-5,7-dien-3betabeta-ol (MNXM35558) + 2 an oxidized b-type cytochrome (MNXM726594) + 2 H2O (WATER)
Not balanced or not checked.
Compounds:
- fungisterol (MNXM105254; chebi:69432), C28H48O, charge 0, SMILES CC(C)[C@@H](C)CC[C@@H](C)[C@H]1CC[C@H]2C3=CC[C@H]4C[C@@H](O)CC[C@]4(C)[C@H]3CC[C@]12C
- a reduced b-type cytochrome (MNXM726611; metacycM:Cytochromes-B-Reduced), C34H30FeN4O4*, charge -2, SMILES [*][Fe-2]123N4C5=CC6=[N+]1C(=CC1=C(C=C)C(C)=C(C=C7C(C)=C(CCC(=O)[O-])C(=[N+]72)C=C4C(CCC(=O)[O-])=C5C)N13)C(C)=C6C=C
- O2 (MNXM735438; chebi:15379), O2, charge 0, SMILES O=O
- ergosta-5,7-dien-3betabeta-ol (MNXM35558; chebi:66918), C28H46O, charge 0, SMILES CC(C)[C@@H](C)CC[C@@H](C)[C@H]1CC[C@H]2C3=CC=C4C[C@@H](O)CC[C@]4(C)[C@H]3CC[C@]12C
- an oxidized b-type cytochrome (MNXM726594; metacycM:Cytochromes-B-Oxidized), C34H30FeN4O4*, charge -1, SMILES [*][Fe-]123N4C5=CC6=[N+]1C(=CC1=C(C=C)C(C)=C(C=C7C(C)=C(CCC(=O)[O-])C(=[N+]72)C=C4C(CCC(=O)[O-])=C5C)N13)C(C)=C6C=C
- H2O (WATER; mnx:WATER), H2O, charge 0, SMILES [H]O[H]

The same reaction in each source database:
- MetaCyc: fungisterol + 2 a ferrocytochrome b5 + dioxygen + 2 H+ => ergosta-5,7-dienol + 2 a ferricytochrome b5 + 2 H2O

Names: Delta(7)-sterol 5(6)-desaturase
EC numbers: 1.14.19.20 (Delta(7)-sterol 5(6)-desaturase)
Source identifiers: MetaCyc RXN-13883
MetaNetX MNXR118374
